revefenacin
organism not stated, Comparative Toxicogenomics Database, MeSH C583570

Interactions in context:
- revefenacin binds to and results in decreased activity of CHRM3 protein (PMID 30803279, 31245215)
